(3E,5Z)-tetradecadienoyl-CoA = (2E,5Z)-tetradecadienoyl-CoA
Rhea reaction RHEA:47464

Left side:
- (3E,5Z)-tetradecadienoyl-CoA [(3E,5Z)-tetradecadienoyl-CoA(4−)]: CHEBI:71586; formula C35H54N7O17P3S, charge -4; SMILES CCCCCCCC/C=C\C=C\CC(=O)SCCNC(=O)CCNC(=O)[C@H](O)C(C)(C)COP(=O)([O-])OP(=O)([O-])OC[C@H]1O[C@@H](n2cnc3c(N)ncnc32)[C@H](O)[C@@H]1OP(=O)([O-])[O-]
Right side:
- (2E,5Z)-tetradecadienoyl-CoA [(2E,5Z)-tetradecadienoyl-CoA(4−)]: CHEBI:87701; formula C35H54N7O17P3S, charge -4; SMILES CCCCCCCC/C=C\C/C=C/C(=O)SCCNC(=O)CCNC(=O)[C@H](O)C(C)(C)COP(=O)([O-])OP(=O)([O-])OC[C@H]1O[C@@H](n2cnc3c(N)ncnc32)[C@H](O)[C@@H]1OP(=O)([O-])[O-]
Reaction SMILES (left to right): CCCCCCCC/C=C\C=C\CC(=O)SCCNC(=O)CCNC(=O)[C@H](O)C(C)(C)COP(=O)([O-])OP(=O)([O-])OC[C@H]1O[C@@H](N2C=NC3=C2N=CN=C3N)[C@H](O)[C@@H]1OP(=O)([O-])[O-]>>CCCCCCCC/C=C\C/C=C/C(=O)SCCNC(=O)CCNC(=O)[C@H](O)C(C)(C)COP(=O)([O-])OP(=O)([O-])OC[C@H]1O[C@@H](N2C=NC3=C2N=CN=C3N)[C@H](O)[C@@H]1OP(=O)([O-])[O-]
Status: approved, chemically balanced.
Gene Ontology function: GO:0004165 delta(3)-delta(2)-enoyl-CoA isomerase activity
Cross-references: EcoCyc RXN0-5391; MetaCyc RXN0-5391
Specific form of: a (3E)-enoyl-CoA = a 4-saturated (2E)-enoyl-CoA (RHEA:45228)

Enzymes curated in Swiss-Prot (9 proteins, 6 organisms):
- Rattus norvegicus (Rat): Ehhadh, Peroxisomal bifunctional enzyme (P07896; physiological direction right-to-left; experimental; PMID:11781327); Eci1, Enoyl-CoA delta isomerase 1, mitochondrial (P23965; physiological direction left-to-right; curator inference; PMID:8218206)
- Cavia porcellus (Guinea pig): EHHADH, Peroxisomal bifunctional enzyme (P55100; physiological direction right-to-left; by similarity)
- Danio rerio (Zebrafish) (Brachydanio rerio): ehhadh, Peroxisomal bifunctional enzyme (Q6NYL3; physiological direction right-to-left; by similarity)
- Homo sapiens (Human): ECI1, Enoyl-CoA delta isomerase 1, mitochondrial (P42126; physiological direction left-to-right; curator inference; PMID:26474213, PMID:7818490); EHHADH, Peroxisomal bifunctional enzyme (Q08426; physiological direction right-to-left; by similarity)
- Mus musculus (Mouse): Eci1, Enoyl-CoA delta isomerase 1, mitochondrial (P42125; physiological direction left-to-right; by similarity); Ehhadh, Peroxisomal bifunctional enzyme (Q9DBM2; physiological direction right-to-left; by similarity)
- Pongo abelii (Sumatran orangutan) (Pongo pygmaeus abelii): EHHADH, Peroxisomal bifunctional enzyme (Q5R5M8; physiological direction right-to-left; by similarity)

Literature: PMID:11781327
